Pathway figure: Glutamate Metabolism and HIV-Associated Neurocognitive Disorders
Paper: Glutamate Metabolism and HIV-Associated Neurocognitive Disorders. Fabián J. Vázquez-Santiago, et al. J Neurovirol. ;20(4):315-331. PMC4098898, F3

Caption: In the glial cell glutamate-glutamine cycle, the excess glutamate (Glu) released at the pre-synaptic cleft is transported into the glial cell by the excitatory amino acid transporters 1 and 2 (EAAT 1/2). Glutamate is converted to glutamine by glutamine synthetase (GS). Glutamine (Gln) is then transported into the extracellular space by N-system amino acid transporter (SNAT1) and is taken up by the neuronal SNAT. Glutamate in the neuron is generated by the action of the enzyme glutaminase (GLS) in the mitochondrial matrix. Glutamate is then loaded into synaptic vesicles with the transporter protein, vGLUT1, and then is released into the synaptic cleft. Not depicted in this pathway are: the uptake of Glu by EAAT3 or metabotropic Glu receptors (mGluRs) in the post-synaptic neuron and the action of glutamate dehydrogenase in glial cells that links glutamate metabolism with the Krebs cycle by catalyzing the reversible reaction α-ketoglutarate + NH3 + NADH ← → Glu + NAD+.
